MXD1: innate immunity interactions
Curated in InnateDB. Organism: Homo sapiens.

- BIRC2 interacts with MXD1 (physical association). coimmunoprecipitation, kidney cell line, PMID 18082613; affinity chromatography technology, PMID 18082613
- CEBPE interacts with MXD1 (physical association; MXD1 dna). chromatin immunoprecipitation assay, monocyte, histiocytic lymphoma cell, PMID 18203738
- MXD1 interacts with CEBPA (physical association; MXD1 dna). chromatin immunoprecipitation assay, monocyte, histiocytic lymphoma cell, PMID 18203738
- MXD1 interacts with CEBPB (physical association; MXD1 dna). chromatin immunoprecipitation assay, monocyte, histiocytic lymphoma cell, PMID 18203738
- MXD1 interacts with POLR2F (transcriptional regulation; MXD1 dna). chromatin immunoprecipitation assay, lymphocyte, Burkitt lymphoma cell line, PMID 23994473
- Ubiquitination reaction involving MXD1 and BIRC2 (ubiquitination reaction; BIRC2 as enzyme, MXD1 as enzyme target). enzymatic study, PMID 18082613
- Ubiquitination reaction involving MXD1 and BIRC3 (ubiquitination reaction; BIRC3 as enzyme, MXD1 as enzyme target). enzymatic study, PMID 18082613